# CCR/CXCR-GNB/G-PI3K-RAC signaling pathway
KEGG network element N00153, Homo sapiens
Type: Reference

Definition
(CC,CXC) -> (CCR,CXCR) -> GNB/G -> PI3Kgamma -> PREX1 -> RAC1

Steps
1. (CC,CXC) (CCL1, CCL2, CCL3, CCL4, CXCL8) activates (CCR,CXCR) (CCR3, CCR4, CCR8, CXCR2).
2. (CCR,CXCR) activates GNB/G (GNB1, GNB2, GNB3, GNB4, GNB5, GNG2, GNG3, GNG4, GNG5, GNG7, GNG8, GNG10, GNG11, GNG12, GNG13, GNGT1, GNGT2).
3. GNB/G activates PI3Kgamma (PIK3CG, PIK3R5, PIK3R6).
4. PI3Kgamma activates PREX1.
5. PREX1 activates RAC1.

Genes
CCL1; C-C motif chemokine ligand 1 (GeneID 6346)
CCL2; C-C motif chemokine ligand 2 (GeneID 6347)
CCL3; C-C motif chemokine ligand 3 (GeneID 6348)
CCL4; C-C motif chemokine ligand 4 (GeneID 6351)
CXCL8; C-X-C motif chemokine ligand 8 (GeneID 3576)
CCR3; C-C motif chemokine receptor 3 (GeneID 1232)
CCR4; C-C motif chemokine receptor 4 (GeneID 1233)
CCR8; C-C motif chemokine receptor 8 (GeneID 1237)
CXCR2; C-X-C motif chemokine receptor 2 (GeneID 3579)
GNB1; G protein subunit beta 1 (GeneID 2782)
GNB2; G protein subunit beta 2 (GeneID 2783)
GNB3; G protein subunit beta 3 (GeneID 2784)
GNB4; G protein subunit beta 4 (GeneID 59345)
GNB5; G protein subunit beta 5 (GeneID 10681)
GNG2; G protein subunit gamma 2 (GeneID 54331)
GNG3; G protein subunit gamma 3 (GeneID 2785)
GNG4; G protein subunit gamma 4 (GeneID 2786)
GNG5; G protein subunit gamma 5 (GeneID 2787)
GNG7; G protein subunit gamma 7 (GeneID 2788)
GNG8; G protein subunit gamma 8 (GeneID 94235)
GNG10; G protein subunit gamma 10 (GeneID 2790)
GNG11; G protein subunit gamma 11 (GeneID 2791)
GNG12; G protein subunit gamma 12 (GeneID 55970)
GNG13; G protein subunit gamma 13 (GeneID 51764)
GNGT1; G protein subunit gamma transducin 1 (GeneID 2792)
GNGT2; G protein subunit gamma transducin 2 (GeneID 2793)
PIK3CG; phosphatidylinositol-4,5-bisphosphate 3-kinase catalytic subunit gamma (GeneID 5294)
PIK3R5; phosphoinositide-3-kinase regulatory subunit 5 (GeneID 23533)
PIK3R6; phosphoinositide-3-kinase regulatory subunit 6 (GeneID 146850)
PREX1; phosphatidylinositol-3,4,5-trisphosphate dependent Rac exchange factor 1 (GeneID 57580)
RAC1; Rac family small GTPase 1 (GeneID 5879)

Network maps
CXCR signaling (cancer) (nt06224)
Kaposi sarcoma-associated herpesvirus (KSHV) (nt06164)

Pathways
Chemokine signaling pathway (hsa04062)

References
de Oliveira S et al. Neutrophil migration in infection and wound repair: going forward in reverse. Nat Rev Immunol 16:378-91 (2016) doi:10.1038/nri.2016.49
O'Hayre M et al. Chemokines and cancer: migration, intracellular signalling and intercellular communication in the microenvironment. Biochem J 409:635-49 (2008) doi:10.1042/BJ20071493
Curnock AP et al. Chemokine signalling: pivoting around multiple phosphoinositide 3-kinases. Immunology 105:125-36 (2002) doi:10.1046/j.1365-2567.2002.01345.x
Ono SJ et al. Chemokines: roles in leukocyte development, trafficking, and effector function. J Allergy Clin Immunol 111:1185-99; quiz 1200 (2003) doi:10.1067/mai.2003.1594
